IGDCC4
Organism: Homo sapiens
Protein name: Immunoglobulin superfamily DCC subclass member 4

Ligands in cell-cell communication lists:
1. WFIKKN2 (WAP, Kazal, immunoglobulin, Kunitz and NTR domain-containing protein 2): listed by Cellinker (via LIANA), ConnectomeDB2025, ICELLNET v2, LIANA consensus, NicheNet v2; PMID 32822567, 37398498
2. LTF (Lactotransferrin): listed by Cellinker (via LIANA), ICELLNET v2, LIANA consensus, NicheNet v2; PMID 32822567
3. HAPLN1 (Hyaluronan and proteoglycan link protein 1): listed by Cellinker (via LIANA), LIANA consensus, NicheNet v2
4. ICAM5 (Intercellular adhesion molecule 5): listed by Cellinker (via LIANA), ICELLNET v2, NicheNet v2; Cell adhesion; PMID 32822567
5. LRRTM2 (Leucine-rich repeat transmembrane neuronal protein 2): listed by Cellinker (via LIANA), NicheNet v2
6. GPC4 (Glypican-4): listed by Cellinker (via LIANA)
7. IGFBP7 (Insulin-like growth factor-binding protein 7): listed by ICELLNET v2; Growth factor; PMID 32822567
8. IGFBPL1 (Insulin-like growth factor-binding protein-like 1): listed by ICELLNET v2; Growth factor; PMID 32822567
9. PLB1 (Phospholipase B1, membrane-associated): listed by NicheNet v2